Urea degradation in Rhizobium etli (strain ATCC 51251 / DSM 11541 / JCM 21823 / NBRC 15573 / CFN 42)

Class: Nitrogen metabolism

Sub-pathway: CO(2) and NH(3) from urea (urease route)
Step 1 of 1: Urease subunit gamma, gene ureA (RHE_CH03310), UniProt Q2K512, EC 3.5.1.5
  urea + 2 H2O + H(+) = hydrogencarbonate + 2 NH4(+) [RHEA:20557]
  Location: Cytoplasm
  Evidence for the pathway: by sequence model
Step 1 of 1: Urease subunit beta, gene ureB (RHE_CH03308), UniProt Q2K514, EC 3.5.1.5
  urea + 2 H2O + H(+) = hydrogencarbonate + 2 NH4(+) [RHEA:20557]
  Location: Cytoplasm
  Evidence for the pathway: by sequence model
Step 1 of 1: Urease subunit alpha, gene ureC (RHE_CH03305), UniProt Q2K517, EC 3.5.1.5
  urea + 2 H2O + H(+) = hydrogencarbonate + 2 NH4(+) [RHEA:20557]
  Cofactors: Ni cation
  Location: Cytoplasm
  Evidence for the pathway: by sequence model
